Organism: Mus musculus
Source: miRTarBase
Content: experimentally tested microRNA to target interactions; genes are those of the organism named

Weak evidence from HITS-CLIP聽, PMID 24038734 (1):
- Matcap1 (microtubule associated tyrosine carboxypeptidase 1)

microRNA: hsa-miR-15b-3p
